HIF alpha (Hypoxia inducible factor alpha subunits)
Signalling relations curated in SPIKE. Organism: Homo sapiens.

Family with members: HIF1A, HIF3A, EPAS1
Member of: HIF (complex)
Upstream: HIF1AN inhibits (-) HIF alpha by hydroxylation, acting on EPAS1 [Kim 2003, PMID 12573436]